isobutylparaben
Homo sapiens, Comparative Toxicogenomics Database, MeSH C471067

Isobutylparaben results in increased expression of mRNA:
- GREB1 (PMID 29945225)
- NR1I2 (PMID 31472229)

Isobutylparaben metabolite binds to protein:
- ESR1 (PMID 29945225)

Isobutylparaben metabolite results in increased expression of mRNA:
- GREB1 (PMID 29945225)

Interactions in context:
- isobutylparaben binds to and results in increased activity of ESR1 protein (PMID 23567241)
- isobutylparaben binds to and results in increased activity of ESR2 protein (PMID 23567241)
- Fulvestrant inhibits the reaction [isobutylparaben metabolite results in increased expression of GREB1 mRNA] (PMID 29945225)
- Fulvestrant inhibits the reaction [isobutylparaben results in increased expression of GREB1 mRNA] (PMID 29945225)

Effects on cell and tissue processes:
- isobutylparaben metabolite results in increased nuclear receptor activity, in Breast, Cell Line, Tumor (PMID 29945225)
- Fulvestrant inhibits the reaction [isobutylparaben metabolite results in increased positive regulation of cell population proliferation], in MCF-7 Cells (PMID 29945225)
- isobutylparaben metabolite results in increased positive regulation of cell population proliferation, in Breast, Cell Line, Tumor (PMID 29945225)
- isobutylparaben metabolite results in increased positive regulation of cell population proliferation, in MCF-7 Cells (PMID 29945225)
- isobutylparaben affects positive regulation of intracellular estrogen receptor signaling pathway, in CHO Cells (PMID 23567241)
- isobutylparaben metabolite results in increased positive regulation of intracellular estrogen receptor signaling pathway, in Breast, Cell Line, Tumor (PMID 29945225)
